Pathway: Carbohydrate degradation
Organism: Bacillus cereus (strain ATCC 14579 / DSM 31 / CCUG 7414 / JCM 2152 / NBRC 15305 / NCIMB 9373 / NCTC 2599 / NRRL B-3711)

Class: Carbohydrate degradation

Member: 5-deoxyribose 1-phosphate isomerase, gene drdI (BC_0379), UniProt Q81IK7, EC 5.3.1.-
  5-deoxy-alpha-D-ribose 1-phosphate => 5-deoxy-D-ribulose 1-phosphate [RHEA:61296]
  Function: Catalyzes the isomerization of 5-deoxy-alpha-D-ribose 1-phosphate to 5-deoxy-D-ribulose 1-phosphate, as part of a 5-deoxyribose salvage pathway that recycles this toxic radical SAM enzyme by-product to mainstream metabolites.
  Evidence for the pathway: by sequence model
